Automatic matches of the figure's words to Homo sapiens gene names (unchecked): CASP1, TLR5, CD14, IFNG, IL1B, TLR4, TLR9, PYY, MYD88, LTBR

Caption: Red lines indicate pathways that promote obesity; green lines indicate pathways that protect. Undigested carbohydrates are fermented by the intestinal microbiota to short-chain fatty acids (SCFA), primarily acetate (60%), propionate (20–25%), and butyrate (15–20%). SCFA can signal through G protein-coupled receptor 41 (GPR41) on enteroendocrine cells, inducing the secretion of peptide YY, which can contribute to obesity through slowing transit time thus increasing energy extraction from food, or can protect against obesity by increasing satiety. SCFA are readily absorbed and contribute up to 10% of caloric intake, can increase adipogenesis by binding GPR41 on adipocytes. In the liver, acetate is a substrate for cholesterol synthesis and lipogenesis. Locally, butyrate increases the epithelial tight junctions, blocking the translocation of LPS, a potent inflammatory mediator that increases weight gain, total body and liver adiposity, and insulin resistance. Similarly, the mucus layer can also block LPS translocation. Inflammasome dysfunction allows translocation of bacterial products, which induce hepatic TNFα expression and drive non-alcoholic steatohepatitis (NASH) in a TLR4/TLR9-dependent manner, in mice with other risk factors (e.g. methionine choline deficient diet). Loss of TLR5, which senses bacterial flagellin, leads to a dysbiosis in the microbiome, increased inflammatory cytokines, hyperphagia, insulin resistance, and diabetes in the context of a high fat diet. The NASH and metabolic syndrome phenotypes in inflammasome- and TLR5- deficient mice are transferrable via the microbiome to germ-free wild-type (wt) recipients, demonstrating the roles of the altered microbiome in adiposity. Inset: Deleting any component of the lymphotoxin pathway results in loss of control of the microbiome and blocks the ability of mice to gain weight on high-fat diet. Co-housing lymphotoxin receptor-deficient and wt mice restores diet-induced obesity and partially restores a wt/HFD microbiota.
Paper: PATHWAYS IN MICROBE-INDUCED OBESITY. Laura M. Cox, et al. Cell Metab. ;17(6):883-894. PMC3727904, F2
Pathway figure: PATHWAYS IN MICROBE-INDUCED OBESITY
